Relations between molecules in a Homo sapiens pathway from NCI Pathway Interaction Database.
These relations were computed from reaction records, so a cited paper may support only one of the underlying steps.

GTP affects PAK1 [PMID 8107774, 9764820, 10559936, 10791986, 10793146, 11094076 and 16 more].
GDP affects PAK1 [PMID 12615978].
sphingosine 1-phosphate affects RAC1 [PMID 7627555, 9808620, 9854026, 9860979, 10640397, 10727406 and 50 more].
AKT1 changes the state of RAC1 [PMID 7627555, 9808620, 9860979, 10617634, 10727406, 11257116 and 45 more].
ARHGAP35 changes the state of RHOA [PMID 7479768, 7673236, 8021274, 8537347, 8649427, 9305890 and 77 more].
BCAR1 changes the state of RAC1 [PMID 7479768, 7627555, 7721814, 7753201, 7980444, 8276860 and 203 more].
Each of EFNA1, EPHA2 changes the state of ABI1 [PMID 1652056, 7982920, 8052307, 9029085, 9307042, 9593664 and 38 more]; ABI2, WASF1 [PMID 1652056, 7982920, 8052307, 9029085, 9307042, 9593664 and 25 more]; ADAP1 [PMID 1652056, 7982920, 8052307, 9029085, 9307042, 9593664 and 24 more]; AKT1 [PMID 1652056, 7637810, 7982920, 8052307, 8524413, 8617294 and 63 more]; AKT2, AKT3 [PMID 1652056, 7982920, 8052307, 9029085, 9307042, 9512493 and 24 more]; APC, ARHGEF4 [PMID 1652056, 7982920, 8052307, 9029085, 9307042, 9593664 and 24 more]; ARAP3 [PMID 1652056, 7982920, 8052307, 9029085, 9307042, 9593664 and 24 more]; ARF6 [PMID 1652056, 7982920, 8052307, 9029085, 9307042, 9593664 and 39 more]; BRK1, CYFIP2, NCKAP1 [PMID 1652056, 7982920, 8052307, 9029085, 9307042, 9593664 and 35 more]; BTK, ITK [PMID 1652056, 7982920, 8052307, 9029085, 9307042, 9326591 and 24 more]; CYTH1 [PMID 1652056, 7982920, 8052307, 9029085, 9072969, 9307042 and 25 more]; CYTH2 [PMID 1652056, 7982920, 8052307, 9029085, 9072969, 9307042 and 27 more]; CYTH3 [PMID 1652056, 7982920, 8052307, 9029085, 9072969, 9307042 and 28 more]; DOK1 [PMID 1652056, 7982920, 8052307, 9029085, 9307042, 9593664 and 25 more]; EPS8, SOS1 [PMID 1652056, 7982920, 8052307, 9029085, 9307042, 9593664 and 29 more]; GAB1 [PMID 1652056, 7982920, 8052307, 9029085, 9307042, 9593664 and 28 more]; GSN [PMID 1652056, 7982920, 8052307, 8744948, 9029085, 9307042 and 24 more]; HRAS [PMID 1549362, 1652056, 2116237, 2121370, 2833817, 7637787 and 55 more]; MTOR [PMID 1652056, 7982920, 8052307, 9029085, 9307042, 9593664 and 27 more]; PDPK1 [PMID 1652056, 7982920, 8052307, 9029085, 9307042, 9593664 and 25 more]; PIK3CA [PMID 1652056, 7982920, 8052307, 9029085, 9307042, 9593664 and 23 more]; RAC1 [PMID 1652056, 7627555, 7982920, 8052307, 9029085, 9307042 and 67 more]; RHOA [PMID 10769020, 11336673, 11870224, 12356866, 12775584, 14528298 and 3 more]; SGK1 [PMID 1652056, 7982920, 8052307, 9029085, 9307042, 9593664 and 25 more]; VAV2 [PMID 1652056, 7982920, 8052307, 9029085, 9307042, 9438848 and 25 more]; WASF2 [PMID 1652056, 7982920, 8052307, 9029085, 9307042, 9593664 and 34 more].
GAB1 changes the state of ABI1 [PMID 1374684, 1381348, 1652056, 2466336, 2833705, 7543144 and 163 more]; ABI2, WASF1 [PMID 1374684, 1381348, 1652056, 2466336, 2833705, 7543144 and 151 more]; ADAP1 [PMID 1652056, 7982920, 8052307, 9029085, 9307042, 9593664 and 24 more]; AKT1 [PMID 1374684, 1381348, 1652056, 2466336, 2833705, 7543144 and 193 more]; AKT2 [PMID 1374684, 1381348, 1652056, 2466336, 2833705, 7543144 and 149 more]; AKT3 [PMID 1374684, 1381348, 1652056, 2466336, 2833705, 7543144 and 144 more]; APC, ARHGEF4 [PMID 1652056, 7982920, 8052307, 9029085, 9307042, 9593664 and 24 more]; ARAP3 [PMID 1652056, 7982920, 8052307, 9029085, 9307042, 9593664 and 24 more]; ARF6 [PMID 1652056, 7982920, 8052307, 9029085, 9307042, 9593664 and 27 more]; BRK1, CYFIP2, NCKAP1, WASF2 [PMID 1374684, 1381348, 1652056, 2466336, 2833705, 7543144 and 159 more]; BTK [PMID 1374684, 1381348, 1652056, 2466336, 2833705, 7543144 and 159 more]; CYTH1 [PMID 1652056, 7982920, 8052307, 9029085, 9072969, 9307042 and 25 more]; CYTH2 [PMID 1652056, 7982920, 8052307, 9029085, 9072969, 9307042 and 27 more]; CYTH3 [PMID 1652056, 7982920, 8052307, 9029085, 9072969, 9307042 and 28 more]; DOK1 [PMID 1652056, 7982920, 8052307, 9029085, 9307042, 9593664 and 25 more]; EPS8 [PMID 1652056, 7982920, 8052307, 9029085, 9307042, 9593664 and 29 more]; GSN [PMID 1652056, 7982920, 8052307, 8744948, 9029085, 9307042 and 24 more]; HRAS [PMID 1549362, 1652056, 2116237, 2121370, 2833817, 7637787 and 55 more]; ITK [PMID 1374684, 1381348, 1652056, 2466336, 2833705, 7543144 and 147 more]; MTOR [PMID 1652056, 7982920, 8052307, 9029085, 9307042, 9593664 and 27 more]; PDPK1 [PMID 1374684, 1381348, 1652056, 2466336, 2833705, 7543144 and 147 more]; PIK3CA [PMID 1375946, 1381348, 1652056, 1718989, 7499247, 7513258 and 70 more]; RAC1 [PMID 1374684, 1381348, 1652056, 2466336, 2833705, 7479768 and 354 more]; SGK1 [PMID 1652056, 7982920, 8052307, 9029085, 9307042, 9593664 and 25 more]; SOS1 [PMID 1374684, 1381348, 1652056, 2466336, 2833705, 7543144 and 167 more]; VAV2 [PMID 1374684, 1381348, 1652056, 2466336, 2833705, 7543144 and 155 more].
GRB2 changes the state of ABI1 [PMID 1372019, 1374684, 1381348, 1652056, 2466336, 2833705 and 168 more]; ABI2, WASF1 [PMID 1372019, 1374684, 1381348, 1652056, 2466336, 2833705 and 156 more]; ADAP1 [PMID 1652056, 7982920, 8052307, 9029085, 9307042, 9593664 and 24 more]; AKT1 [PMID 1372019, 1374684, 1381348, 1652056, 2466336, 2833705 and 198 more]; AKT2 [PMID 1372019, 1374684, 1381348, 1652056, 2466336, 2833705 and 154 more]; AKT3 [PMID 1372019, 1374684, 1381348, 1652056, 2466336, 2833705 and 149 more]; APC, ARHGEF4 [PMID 1652056, 7982920, 8052307, 9029085, 9307042, 9593664 and 24 more]; ARAP3 [PMID 1652056, 7982920, 8052307, 9029085, 9307042, 9593664 and 24 more]; ARF6 [PMID 1652056, 7982920, 8052307, 9029085, 9307042, 9593664 and 27 more]; BRK1, CYFIP2, NCKAP1, WASF2 [PMID 1372019, 1374684, 1381348, 1652056, 2466336, 2833705 and 164 more]; BTK [PMID 1372019, 1374684, 1381348, 1652056, 2466336, 2833705 and 157 more]; CYTH1 [PMID 1652056, 7982920, 8052307, 9029085, 9072969, 9307042 and 25 more]; CYTH2 [PMID 1652056, 7982920, 8052307, 9029085, 9072969, 9307042 and 27 more]; CYTH3 [PMID 1652056, 7982920, 8052307, 9029085, 9072969, 9307042 and 28 more]; DOK1 [PMID 1652056, 7982920, 8052307, 9029085, 9307042, 9593664 and 26 more]; EPS8, SOS1 [PMID 1652056, 7982920, 8052307, 9029085, 9307042, 9593664 and 29 more]; GAB1 [PMID 1652056, 7982920, 8052307, 9029085, 9307042, 9593664 and 33 more]; GSN [PMID 1652056, 7982920, 8052307, 8744948, 9029085, 9307042 and 24 more]; HRAS [PMID 1371879, 1377053, 1379346, 1460037, 1532814, 1549362 and 247 more]; ITK [PMID 1652056, 7518558, 7982920, 8052307, 8629002, 8630736 and 29 more]; MTOR [PMID 1614535, 1652056, 7982920, 8052307, 9029085, 9307042 and 30 more]; PDPK1 [PMID 1372019, 1374684, 1381348, 1652056, 2466336, 2833705 and 151 more]; PIK3CA [PMID 1375946, 1381348, 1652056, 1718989, 7499247, 7513258 and 62 more]; RAC1 [PMID 1372019, 1374684, 1381348, 1652056, 2466336, 2833705 and 328 more]; SGK1 [PMID 1652056, 7982920, 8052307, 9029085, 9307042, 9593664 and 25 more]; VAV2 [PMID 1372019, 1374684, 1381348, 1652056, 2466336, 2833705 and 150 more].
HRAS changes the state of ABI1 [PMID 1652056, 7982920, 8052307, 9029085, 9307042, 9593664 and 38 more]; ABI2, WASF1 [PMID 1652056, 7982920, 8052307, 9029085, 9307042, 9593664 and 25 more]; ADAP1 [PMID 1652056, 7982920, 8052307, 9029085, 9307042, 9593664 and 24 more]; AKT1 [PMID 1652056, 7637810, 7982920, 8052307, 8524413, 8617294 and 63 more]; AKT2, AKT3 [PMID 1652056, 7982920, 8052307, 9029085, 9307042, 9512493 and 24 more]; APC, ARHGEF4 [PMID 1652056, 7982920, 8052307, 9029085, 9307042, 9593664 and 24 more]; ARAP3 [PMID 1652056, 7982920, 8052307, 9029085, 9307042, 9593664 and 24 more]; ARF6 [PMID 1652056, 7982920, 8052307, 9029085, 9307042, 9593664 and 27 more]; BRK1, CYFIP2, NCKAP1 [PMID 1652056, 7982920, 8052307, 9029085, 9307042, 9593664 and 35 more]; BTK, ITK [PMID 1652056, 7982920, 8052307, 9029085, 9307042, 9326591 and 24 more]; CYTH1 [PMID 1652056, 7982920, 8052307, 9029085, 9072969, 9307042 and 25 more]; CYTH2 [PMID 1652056, 7982920, 8052307, 9029085, 9072969, 9307042 and 27 more]; CYTH3 [PMID 1652056, 7982920, 8052307, 9029085, 9072969, 9307042 and 28 more]; DOK1 [PMID 1652056, 7982920, 8052307, 9029085, 9307042, 9593664 and 25 more]; EPS8, SOS1 [PMID 1652056, 7982920, 8052307, 9029085, 9307042, 9593664 and 29 more]; GAB1 [PMID 1652056, 7982920, 8052307, 9029085, 9307042, 9593664 and 28 more]; GSN [PMID 1652056, 7982920, 8052307, 8744948, 9029085, 9307042 and 24 more]; MTOR [PMID 1652056, 7982920, 8052307, 9029085, 9307042, 9593664 and 27 more]; PDPK1 [PMID 1652056, 7982920, 8052307, 9029085, 9307042, 9593664 and 25 more]; PIK3CA [PMID 1375946, 1381348, 1652056, 1718989, 7499247, 7513258 and 55 more]; RAC1 [PMID 1652056, 7627555, 7982920, 8052307, 9029085, 9307042 and 67 more]; RHOA [PMID 10769020, 11336673, 11870224, 12356866, 12775584, 14528298 and 3 more]; SGK1 [PMID 1652056, 7982920, 8052307, 9029085, 9307042, 9593664 and 25 more]; VAV2 [PMID 1652056, 7982920, 8052307, 9029085, 9307042, 9438848 and 25 more]; WASF2 [PMID 1652056, 7982920, 8052307, 9029085, 9307042, 9593664 and 34 more].
PIK3CA changes the state of ABI1 [PMID 1374684, 1381348, 1652056, 2466336, 2833705, 7543144 and 164 more]; ABI2, WASF1 [PMID 1374684, 1381348, 1652056, 2466336, 2833705, 7543144 and 152 more]; ADAP1 [PMID 1652056, 7982920, 8052307, 8744948, 9029085, 9307042 and 26 more]; AKT1 [PMID 1374684, 1381348, 1652056, 2466336, 2833705, 7543144 and 701 more]; AKT2 [PMID 1374684, 1381348, 1652056, 2466336, 2833705, 7543144 and 152 more]; AKT3 [PMID 1374684, 1381348, 1652056, 2466336, 2833705, 7543144 and 145 more]; APC, ARHGEF4 [PMID 1652056, 7982920, 8052307, 8744948, 9029085, 9307042 and 26 more]; ARAP3 [PMID 1652056, 7982920, 8052307, 8744948, 9029085, 9307042 and 26 more]; ARF6 [PMID 1652056, 7982920, 8052307, 8744948, 9029085, 9307042 and 40 more]; BRK1, CYFIP2, NCKAP1, WASF2 [PMID 1374684, 1381348, 1652056, 2466336, 2833705, 7543144 and 160 more]; BTK [PMID 1374684, 1381348, 1652056, 2466336, 2833705, 7543144 and 164 more]; CYTH1 [PMID 1652056, 7982920, 8052307, 8744948, 9029085, 9072969 and 27 more]; CYTH2 [PMID 1652056, 7982920, 8052307, 8744948, 9029085, 9072969 and 29 more]; CYTH3 [PMID 1652056, 7982920, 8052307, 8744948, 9029085, 9072969 and 30 more]; DOK1 [PMID 1652056, 7982920, 8052307, 8744948, 9029085, 9307042 and 27 more]; EPS8 [PMID 1652056, 7982920, 8052307, 8744948, 9029085, 9307042 and 31 more]; GAB1 [PMID 1374684, 1381348, 1652056, 2466336, 2833705, 7543144 and 148 more]; GSN [PMID 1652056, 7982920, 8052307, 8744948, 9029085, 9307042 and 25 more]; HRAS [PMID 1549362, 1652056, 2116237, 2121370, 2833817, 7637787 and 57 more]; ITK [PMID 1374684, 1381348, 1652056, 2466336, 2833705, 7543144 and 148 more]; MTOR [PMID 1652056, 7982920, 8052307, 8744948, 9029085, 9307042 and 29 more]; PDPK1 [PMID 1374684, 1381348, 1652056, 2466336, 2833705, 7543144 and 148 more]; RAC1 [PMID 1374684, 1381348, 1652056, 2466336, 2833705, 7543144 and 277 more]; SGK1 [PMID 1652056, 7982920, 8052307, 8744948, 9029085, 9307042 and 27 more]; SOS1 [PMID 1374684, 1381348, 1652056, 2466336, 2833705, 7543144 and 168 more]; VAV2 [PMID 1374684, 1381348, 1652056, 2466336, 2833705, 7543144 and 157 more].
PIK3R1 changes the state of ABI1 [PMID 1372019, 1374684, 1381348, 1652056, 2466336, 2833705 and 169 more]; ABI2, WASF1 [PMID 1372019, 1374684, 1381348, 1652056, 2466336, 2833705 and 157 more]; ADAP1 [PMID 1652056, 7982920, 8052307, 8744948, 9029085, 9307042 and 26 more]; AKT1 [PMID 1372019, 1374684, 1381348, 1652056, 2466336, 2833705 and 1447 more]; AKT2 [PMID 1372019, 1374684, 1381348, 1652056, 2466336, 2833705 and 157 more]; AKT3 [PMID 1372019, 1374684, 1381348, 1652056, 2466336, 2833705 and 150 more]; APC, ARHGEF4 [PMID 1652056, 7982920, 8052307, 8744948, 9029085, 9307042 and 26 more]; ARAP3 [PMID 1652056, 7982920, 8052307, 8744948, 9029085, 9307042 and 26 more]; ARF6 [PMID 1652056, 7982920, 8052307, 8744948, 9029085, 9307042 and 40 more]; BRK1, CYFIP2, NCKAP1, WASF2 [PMID 1372019, 1374684, 1381348, 1652056, 2466336, 2833705 and 165 more]; BTK [PMID 1372019, 1374684, 1381348, 1652056, 2466336, 2833705 and 169 more]; CYTH1 [PMID 1652056, 7982920, 8052307, 8744948, 9029085, 9072969 and 27 more]; CYTH2 [PMID 1652056, 7982920, 8052307, 8744948, 9029085, 9072969 and 29 more]; CYTH3 [PMID 1652056, 7982920, 8052307, 8744948, 9029085, 9072969 and 30 more]; DOK1 [PMID 1652056, 7982920, 8052307, 8744948, 9029085, 9307042 and 27 more]; EPS8 [PMID 1652056, 7982920, 8052307, 8744948, 9029085, 9307042 and 31 more]; GAB1 [PMID 1372019, 1374684, 1381348, 1652056, 2466336, 2833705 and 153 more]; GSN, PIK3CA [PMID 1652056, 7982920, 8052307, 8744948, 9029085, 9307042 and 25 more]; HRAS [PMID 1549362, 1652056, 2116237, 2121370, 2833817, 7637787 and 57 more]; ITK [PMID 1372019, 1374684, 1381348, 1652056, 2466336, 2833705 and 153 more]; MTOR [PMID 1652056, 7982920, 8052307, 8744948, 9029085, 9307042 and 29 more]; PDPK1 [PMID 1372019, 1374684, 1381348, 1652056, 2466336, 2833705 and 153 more]; RAC1 [PMID 1372019, 1374684, 1381348, 1652056, 2466336, 2833705 and 351 more]; SGK1 [PMID 1652056, 7982920, 8052307, 8744948, 9029085, 9307042 and 27 more]; SOS1 [PMID 1372019, 1374684, 1381348, 1652056, 2466336, 2833705 and 173 more]; VAV2 [PMID 1372019, 1374684, 1381348, 1652056, 2466336, 2833705 and 162 more].
PTK2 changes the state of RAC1 [PMID 7479768, 7627555, 7721814, 7753201, 8643598, 8810315 and 157 more].
RAC1 changes the state of PAK1 [PMID 8107774, 9764820, 10075701, 10559936, 10791986, 10793146 and 23 more].
SHC1 changes the state of ABI1 [PMID 1374684, 1381348, 1652056, 2466336, 2833705, 7543144 and 163 more]; ABI2, WASF1 [PMID 1374684, 1381348, 1652056, 2466336, 2833705, 7543144 and 151 more]; ADAP1 [PMID 1652056, 7982920, 8052307, 9029085, 9307042, 9593664 and 24 more]; AKT1 [PMID 1374684, 1381348, 1652056, 2466336, 2833705, 7543144 and 184 more]; AKT2 [PMID 1374684, 1381348, 1652056, 2466336, 2833705, 7543144 and 149 more]; AKT3 [PMID 1374684, 1381348, 1652056, 2466336, 2833705, 7543144 and 144 more]; APC, ARHGEF4 [PMID 1652056, 7982920, 8052307, 9029085, 9307042, 9593664 and 24 more]; ARAP3 [PMID 1652056, 7982920, 8052307, 9029085, 9307042, 9593664 and 24 more]; ARF6 [PMID 1652056, 7982920, 8052307, 9029085, 9307042, 9593664 and 27 more]; BRK1, CYFIP2, NCKAP1, WASF2 [PMID 1374684, 1381348, 1652056, 2466336, 2833705, 7543144 and 159 more]; BTK [PMID 1374684, 1381348, 1652056, 2466336, 2833705, 7518558 and 157 more]; CYTH1 [PMID 1652056, 7982920, 8052307, 9029085, 9072969, 9307042 and 25 more]; CYTH2 [PMID 1652056, 7982920, 8052307, 9029085, 9072969, 9307042 and 27 more]; CYTH3 [PMID 1652056, 7982920, 8052307, 9029085, 9072969, 9307042 and 28 more]; DAPP1 [PMID 1374684, 1381348, 2466336, 2833705, 7543144, 7556092 and 131 more]; DOK1 [PMID 1652056, 7982920, 8052307, 9029085, 9307042, 9593664 and 26 more]; EPS8 [PMID 1652056, 7982920, 8052307, 9029085, 9307042, 9593664 and 29 more]; GAB1 [PMID 1374684, 1381348, 1652056, 2466336, 2833705, 7543144 and 147 more]; GSN [PMID 1652056, 7982920, 8052307, 8744948, 9029085, 9307042 and 24 more]; HRAS [PMID 1371879, 1377053, 1379346, 1460037, 1532814, 1549362 and 245 more]; ITK [PMID 1652056, 7518558, 7982920, 8052307, 8629002, 8630736 and 29 more]; MTOR [PMID 1614535, 1652056, 7982920, 8052307, 9029085, 9307042 and 30 more]; PDPK1 [PMID 1374684, 1381348, 1652056, 2466336, 2833705, 7543144 and 146 more]; PIK3CA [PMID 1375946, 1381348, 1652056, 1718989, 7499247, 7508938 and 67 more]; PLEKHA1, PLEKHA2 [PMID 7556092, 8643691, 9111325, 9824312, 9891043, 10499514 and 7 more]; RAC1 [PMID 1374684, 1381348, 1652056, 2466336, 2833705, 7543144 and 210 more]; SGK1 [PMID 1652056, 7982920, 8052307, 9029085, 9307042, 9593664 and 25 more]; SOS1 [PMID 1374684, 1381348, 1652056, 2466336, 2833705, 7543144 and 155 more]; VAV2 [PMID 1374684, 1381348, 1652056, 2466336, 2833705, 7543144 and 145 more].
SOS1 changes the state of ABI1, BRK1, CYFIP2, NCKAP1, WASF2 [PMID 1374684, 1381348, 1652056, 2466336, 2833705, 7543144 and 159 more]; ABI2, WASF1 [PMID 1374684, 1381348, 1652056, 2466336, 2833705, 7543144 and 151 more]; ADAP1 [PMID 1652056, 7982920, 8052307, 9029085, 9307042, 9593664 and 24 more]; AKT1 [PMID 1374684, 1381348, 1652056, 2466336, 2833705, 7543144 and 193 more]; AKT2 [PMID 1374684, 1381348, 1652056, 2466336, 2833705, 7543144 and 149 more]; AKT3 [PMID 1374684, 1381348, 1652056, 2466336, 2833705, 7543144 and 144 more]; APC, ARHGEF4 [PMID 1652056, 7982920, 8052307, 9029085, 9307042, 9593664 and 24 more]; ARAP3 [PMID 1652056, 7982920, 8052307, 9029085, 9307042, 9593664 and 24 more]; ARF6 [PMID 1652056, 7982920, 8052307, 9029085, 9307042, 9593664 and 27 more]; BTK [PMID 1374684, 1381348, 1652056, 2466336, 2833705, 7518558 and 152 more]; CYTH1 [PMID 1652056, 7982920, 8052307, 9029085, 9072969, 9307042 and 25 more]; CYTH2 [PMID 1652056, 7982920, 8052307, 9029085, 9072969, 9307042 and 27 more]; CYTH3 [PMID 1652056, 7982920, 8052307, 9029085, 9072969, 9307042 and 28 more]; DOK1 [PMID 1652056, 7982920, 8052307, 9029085, 9307042, 9593664 and 26 more]; GAB1 [PMID 1374684, 1381348, 1652056, 2466336, 2833705, 7543144 and 147 more]; GSN [PMID 1652056, 7982920, 8052307, 8744948, 9029085, 9307042 and 24 more]; HRAS [PMID 1371879, 1377053, 1379346, 1460037, 1532814, 1549362 and 261 more]; ITK [PMID 1652056, 7518558, 7982920, 8052307, 8629002, 8630736 and 29 more]; MTOR [PMID 1614535, 1652056, 7982920, 8052307, 9029085, 9307042 and 30 more]; PDPK1 [PMID 1374684, 1381348, 1652056, 2466336, 2833705, 7543144 and 146 more]; PIK3CA [PMID 1375946, 1381348, 1652056, 1718989, 7499247, 7513258 and 55 more]; RAC1 [PMID 1374684, 1381348, 1652056, 2466336, 2833705, 7479768 and 369 more]; SGK1 [PMID 1652056, 7982920, 8052307, 9029085, 9307042, 9593664 and 25 more]; VAV2 [PMID 1374684, 1381348, 1652056, 2466336, 2833705, 7543144 and 145 more].
SRC changes the state of ABI1 [PMID 1374684, 1381348, 1652056, 2466336, 2833705, 7543144 and 163 more]; ABI2 [PMID 1374684, 1381348, 1652056, 2466336, 2833705, 7543144 and 151 more]; ADAP1 [PMID 1652056, 7982920, 8052307, 9029085, 9307042, 9593664 and 24 more]; AKT1 [PMID 1374684, 1381348, 1652056, 2466336, 2833705, 7543144 and 192 more]; AKT2 [PMID 1374684, 1381348, 1652056, 2466336, 2833705, 7543144 and 152 more]; AKT3 [PMID 1374684, 1381348, 1652056, 2466336, 2833705, 7543144 and 147 more]; APC [PMID 1652056, 7982920, 8052307, 9029085, 9307042, 9593664 and 24 more]; ARAP3 [PMID 1652056, 7982920, 8052307, 9029085, 9307042, 9593664 and 24 more]; ARF6 [PMID 1652056, 7982920, 8052307, 9029085, 9307042, 9417041 and 39 more]; ARHGEF4 [PMID 1652056, 7982920, 8052307, 9029085, 9307042, 9593664 and 25 more]; BRK1, CYFIP2, NCKAP1, WASF2 [PMID 1374684, 1381348, 1652056, 2466336, 2833705, 7543144 and 159 more]; BTK [PMID 1374684, 1381348, 1652056, 2466336, 2833705, 7543144 and 159 more]; CYTH1 [PMID 1652056, 7982920, 8052307, 9029085, 9072969, 9307042 and 25 more]; CYTH2 [PMID 1652056, 7982920, 8052307, 9029085, 9072969, 9307042 and 27 more]; CYTH3 [PMID 1652056, 7982920, 8052307, 9029085, 9072969, 9307042 and 28 more]; DOK1 [PMID 1652056, 7982920, 8052307, 9029085, 9307042, 9593664 and 47 more]; EPS8 [PMID 1652056, 7982920, 8052307, 9029085, 9307042, 9593664 and 52 more]; GAB1 [PMID 1374684, 1381348, 1652056, 2466336, 2833705, 7543144 and 202 more]; GSN [PMID 1652056, 7982920, 8052307, 8744948, 9029085, 9307042 and 27 more]; HRAS [PMID 1379346, 1549362, 1604323, 1652056, 1708307, 2116237 and 169 more]; ITK [PMID 1374684, 1381348, 1652056, 2466336, 2833705, 7543144 and 147 more]; MTOR [PMID 1652056, 7982920, 8052307, 9029085, 9307042, 9593664 and 27 more]; PDPK1 [PMID 1374684, 1381348, 1652056, 2466336, 2833705, 7543144 and 154 more]; PIK3CA [PMID 1652056, 7982920, 8052307, 9029085, 9307042, 9593664 and 35 more]; RAC1 [PMID 1374684, 1381348, 1652056, 2466336, 2833705, 7479768 and 323 more]; SGK1 [PMID 1652056, 7982920, 8052307, 9029085, 9307042, 9593664 and 25 more]; SOS1 [PMID 1374684, 1381348, 1652056, 2466336, 2833705, 7543144 and 167 more]; VAV2 [PMID 1374684, 1381348, 1652056, 2466336, 2833705, 7543144 and 164 more]; WASF1 [PMID 1374684, 1381348, 1652056, 2466336, 2833705, 7543144 and 152 more].
TIAM1 changes the state of RAC1 [PMID 7479768, 7627555, 7721814, 7753201, 7980444, 8276860 and 220 more].
VAV2 changes the state of RAC1 [PMID 7479768, 7627555, 7721814, 7753201, 7980444, 8276860 and 234 more].
VAV3 changes the state of RAC1 [PMID 7479768, 7627555, 7721814, 7753201, 7980444, 8276860 and 223 more].
ACP1 controls phosphorylation of ARHGAP35 [PMID 11114521, 15169898, 18198190].
Each of EFNA1, EPHA2 controls phosphorylation of ARHGAP35 [PMID 11114521, 15169898, 18198190]; BCAR1 [PMID 12134157]; PTK2 [PMID 10655584, 12134157].
RAC1 controls phosphorylation of PAK1 [PMID 8107774, 9764820, 10559936, 10791986, 10793146, 11689432 and 12 more].
Each of EFNA1, EPHA2 controls transport of PTK2 [PMID 10655584, 12134157].
Each of EFNA1, EPHA2, GAB1, GRB2, HRAS, SOS1, SRC catalyses a step that precedes the step catalysed by SHC1 [PMID 1652056, 7556092, 7982920, 8052307, 8643691, 9029085 and 34 more].
Each of PIK3CA, PIK3R1 catalyses a step that precedes the step catalysed by SHC1 [PMID 1652056, 7556092, 7982920, 8052307, 8643691, 8744948 and 36 more].
Found in complexes with one another: EFNA1, EPHA2, GRB2, SHC1 [PMID 7556090, 8112292, 9716598, 11377828, 16621671].
Found in complexes with one another: EFNA1, EPHA2, PIK3CA, PIK3R1 [PMID 10372961, 10508235, 11114738, 13678960, 14681455, 15689573 and 7 more].
Found in complexes with one another: ACP1, EFNA1, EPHA2.
Found in complexes with one another: EFNA1, EPHA2, SRC.
Found in complexes with one another: EFNA1, EPHA2, TIAM1 [PMID 14988728].
Found in complexes with one another: EFNA1, EPHA2, VAV2.
Found in complexes with one another: EFNA1, EPHA2, VAV3.

Genes (49): ABI1, ABI2, ACP1, ADAP1, AKT1, AKT2, AKT3, APC, ARAP3, ARF6, ARHGAP35, ARHGEF4, BCAR1, BRK1, BTK, CYFIP2, CYTH1, CYTH2, CYTH3, DAPP1, DOK1, EFNA1, EPHA2, EPS8, GAB1, GRB2, GSN, HRAS, ITK, MTOR, NCKAP1, PAK1, PDPK1, PIK3CA, PIK3R1, PLEKHA1, PLEKHA2, PTK2, RAC1, RHOA, SGK1, SHC1, SOS1, SRC, TIAM1, VAV2, VAV3, WASF1, WASF2
Small molecules (3): GDP; GTP; sphingosine 1-phosphate

Pathway: EPHA2 forward signaling